Relations of Homo sapiens RFX1 in Comparative Toxicogenomics Database, through Pathway Commons

RFX1 is affected by 2-methylcholine [PMID 21179406]; 4-(N-nitrosomethylamino)-1-(3-pyridyl)butan-1-one [PMID 19038236]; FR900359 [PMID 37730182]; N(alpha)-methyl-L-tryptophan [PMID 31054353]; all-trans-retinoic acid [PMID 19450544]; benzo[a]pyrene [PMID 30157460]; butanal [PMID 26079696]; cisplatin [PMID 27594783]; dicrotophos [PMID 28302478]; hydralazine [PMID 17183730]; ozone [PMID 35430440]; testosterone [PMID 33359661]; urethane [PMID 28818685]; valproic acid [PMID 17183730, 29154799]; vorinostat [PMID 27188386].